6 reactions in ModelSEED biochemistry, ordered through shared intermediates.

1. rxn42025 | unnamed reaction | S-Adenosyl-homocysteine => S-Adenosyl-L-methionine + Xanthosine | EC 2.1.1.158
2. rxn07707 | S-adenosyl-L-methionine:xanthosine N7-methyltransferase | S-Adenosyl-L-methionine + Xanthosine <=> S-Adenosyl-homocysteine + 7-Methylxanthosine | EC 2.1.1.158
3. rxn07708 | 7-methylxanthosine ribohydrolase | H2O + 7-Methylxanthosine <=> H+ + D-Ribose + 7-Methylxanthine | EC 3.2.2.25
4. rxn07709 | S-adenosyl-L-methionine:7-methylxanthine N3-methyltransferase | S-Adenosyl-L-methionine + 7-Methylxanthine <=> S-Adenosyl-homocysteine + H+ + Theobromine | EC 2.1.1.159, 2.1.1.160
5. rxn15707 | 7-methylxanthosine ribohydrolase | H2O + 7-Methylxanthosine <=> H+ + 7-Methylxanthine + beta-D-Ribofuranose | EC 3.2.2.25
6. rxn24323 | 7-methylxanthosine nucleosidase | H2O + 7-Methylxanthosine <=> H+ + 7-Methylxanthine + RIBOSE | EC 3.2.2.25

The MetaCyc pathway above is theobromine biosynthesis I.
Classes: Caffeine Biosynthesis; Purine Alkaloid Biosynthesis; Alkaloid Biosynthesis; Nitrogen-Containing Secondary Compound Biosynthesis; Secondary Metabolite Biosynthesis
Contained in: caffeine biosynthesis I